Pathway figure: Fine regulation of mRNA decay for the expression of genes critical for thermogenesis in adipocytes(A) The CCR4-NOT complex facilitates the de-adenylation of Ucp1mRNA, thereby attenuating thermogenesis by modulating mRNA stability
Paper: Fine-tuning thermogenesis from the post-transcriptional level. Mengyao Wan, et al. iScience. 2025 Dec 19;28(12). PMC12744294, F3
Candidate Homo sapiens genes, from OCR of the figure and alias matching: UCP1, BRF1, CNOT7, SMG1, UPF1, UPF2, SRPK1, XBP1, HSPA5, PDIA3

Caption: Fine regulation of mRNA decay for the expression of genes critical for thermogenesis in adipocytes(A) The CCR4-NOT complex facilitates the de-adenylation of Ucp1mRNA, thereby attenuating thermogenesis by modulating mRNA stability.(B) UPF1 orchestrates mRNA decay through the NMD pathway, specifically targeting Srpk1 mRNA, which in turn suppresses thermogenesis by abrogating its translation.(C) Within the endoplasmic reticulum, IRE1α initiates the RIDD pathway, leading to the degradation of Pgc1α mRNA and consequently inhibiting thermogenic processes
